SynGO synapse annotation of Amot
Organism: Rattus norvegicus
Type: Gene Ontology causal activity model
Rationale: Angiomotin colocalizes with PSD-95 (Fig. 1F); it is present in the highly enriched PSD fraction (Fig. 1E) and coIPs with PSD-95 and MUPP1/MPDZ (Fig 1G-I); Fig. 2 provides evidence that over-expressed YFP-tagged AMOT co-distributes with the presynaptic marker Bassoon and the excitatory postsynaptic markers PSD-95 and Mupp1, but not with the inhibitory postsynaptic marker Gephyrin.. Experimental description: "Dissociated cultures of primary hippocampal neurons were prepared from E18 Sprague-Dawley rat embryos..." (p. 726) A commercial antibody (C-18) was tested for its specificity to detect AMOT, but not the related gene products AMOT-L1 or AMOT-L2 in transfected HEK293T cells (Fig. 1 A,B). Another antibody (#2095) generated against the N-Terminus recognizes specifically AMOT-130 and not the AMOT-80 splice isoform. Reviewed UniProt-Accs are only available for Human (Q4VCS5) and Mouse (Q8VHG2).
Gene products: Amot

Annotated activities:
1. activity of Amot [cell fractionation, cell-based assay, confocal microscopy, direct assay, immunodetection assay, over expression analysis, qualitative western immunoblotting: PMID 29317530]
   occurs in: postsynaptic density (part of glutamatergic synapse (part of hippocampal formation)) [PMID 29317530]